1,2,3-tri-(9Z)-hexadecenoylglycerol + H2O = 1,3-di-(9Z)-hexadecenoylglycerol + (9Z)-hexadecenoate + H(+)
Rhea reaction RHEA:38395

Participants:
- 1,2,3-tri-(9Z)-hexadecenoylglycerol [1,2,3-tripalmitoleoylglycerol]: CHEBI:75841; formula C51H92O6, charge 0; SMILES CCCCCC/C=C\CCCCCCCC(=O)OCC(COC(=O)CCCCCCC/C=C\CCCCCC)OC(=O)CCCCCCC/C=C\CCCCCC
- H2O [water]: CHEBI:15377; formula H2O, charge 0; SMILES O
- 1,3-di-(9Z)-hexadecenoylglycerol [1,3-dipalmitoleoylglycerol]: CHEBI:75849; formula C35H64O5, charge 0; SMILES CCCCCC/C=C\CCCCCCCC(=O)OCC(O)COC(=O)CCCCCCC/C=C\CCCCCC
- (9Z)-hexadecenoate [palmitoleate]: CHEBI:32372; formula C16H29O2, charge -1; SMILES CCCCCC/C=C\CCCCCCCC(=O)[O-]
- H(+) [hydron]: CHEBI:15378; formula H, charge 1; SMILES [H+]
Reaction SMILES (left to right): CCCCCC/C=C\CCCCCCCC(=O)OCC(COC(=O)CCCCCCC/C=C\CCCCCC)OC(=O)CCCCCCC/C=C\CCCCCC.[H]O[H]>>CCCCCC/C=C\CCCCCCCC(=O)OCC(O)COC(=O)CCCCCCC/C=C\CCCCCC.CCCCCC/C=C\CCCCCCCC(=O)[O-].[H+]
Status: approved, chemically balanced.
Gene Ontology function: GO:0004806 triacylglycerol lipase activity
Specific form of: a triacylglycerol + H2O = a 1,3-diacylglycerol + a fatty acid + H(+) (RHEA:38495)

Enzymes curated in Swiss-Prot (4 proteins, 4 organisms):
- Mus musculus (Mouse): Pnpla2, Patatin-like phospholipase domain-containing protein 2 (Q8BJ56; physiological direction left-to-right; experimental; PMID:23066022)
- Bos taurus (Bovine): PNPLA2, Patatin-like phospholipase domain-containing protein 2 (Q2KI18; physiological direction left-to-right; by similarity)
- Homo sapiens (Human): PNPLA2, Patatin-like phospholipase domain-containing protein 2 (Q96AD5; physiological direction left-to-right; by similarity)
- Rattus norvegicus (Rat): Pnpla2, Patatin-like phospholipase domain-containing protein 2 (P0C548; physiological direction left-to-right; by similarity)

Literature: PMID:23066022
